One subsystem of Islam2010_Dehalococcoides_Metabolism (BioModels MODEL1011080003), a genome-scale metabolic model of Dehalococcoides: 8 reactions and 7 genes.

1. GTP diphosphokinase, EC 2.7.6.5
   ATP + GTP => AMP + Guanosine 3 diphosphate 5 triphosphate + H  (cytosol)
   Genes: 2

2. ribose 5 phosphate isomerase, EC 5.3.1.6
   alpha D Ribose 5 phosphate <=> D Ribulose 5 phosphate  (cytosol)
   Genes: 159

3. ribulose 5 phosphate 3 epimerase, EC 5.1.3.1
   D Ribulose 5 phosphate <=> D Xylulose 5 phosphate  (cytosol)
   Genes: 158

4. transketolase, EC 2.2.1.1
   alpha D Ribose 5 phosphate + D Xylulose 5 phosphate <=> Glyceraldehyde 3 phosphate + Sedoheptulose 7 phosphate  (cytosol)
   Genes: 160

5. transaldolase, EC 2.2.1.2
   Glyceraldehyde 3 phosphate + Sedoheptulose 7 phosphate <=> D Erythrose 4 phosphate + D Fructose 6 phosphate  (cytosol)
   Genes: 365

6. Erythrose 4 phosphate dehydrogenase, EC 1.2.1.72
   D Erythrose 4 phosphate + H2O + NAD+ <=> 4 Phospho D erythronate + 2 H + Nicotinamide adenine dinucleotide reduced  (cytosol)
   Genes: 143

7. transketolase, EC 2.2.1.1
   D Erythrose 4 phosphate + D Xylulose 5 phosphate <=> D Fructose 6 phosphate + Glyceraldehyde 3 phosphate  (cytosol)
   Genes: 160

8. sedoheptulose 7 phosphate isomerase, EC 5.3.1.28
   Sedoheptulose 7 phosphate <=> D Glycero D manno heptose 7 phosphate  (cytosol)
   Genes: 423

Subsystem: Pentose Phosphate Pathway